MNXR120591: reaction in the MetaNetX namespace

Reaction: S-adenosyl-L-homocysteine (MNXM1102167) + 5'-deoxyadenosine (MNXM1103313) + a NifB protein carrying an L-cluster (MNXM164480) + a reduced ferredoxin [iron-sulfur] cluster (MNXM169) + L-methionine (MNXM738804) + an unsulfurated [sulfur carrier] (MNXM96151) = 2 S-adenosyl-L-methionine (MNXM1363767) + a sulfurated [sulfur carrier] (MNXM162398) + a NifB protein carrying two K-clusters (MNXM164479) + an oxidized ferredoxin [iron-sulfur] cluster (MNXM178)
Not balanced or not checked.
Compounds:
- S-adenosyl-L-homocysteine (MNXM1102167; chebi:57856), C14H20N6O5S, charge 0, SMILES NC1=NC=NC2=C1N=CN2[C@@H]1O[C@H](CSCC[C@H]([NH3+])C(=O)[O-])[C@@H](O)[C@H]1O
- 5'-deoxyadenosine (MNXM1103313; chebi:17319), C10H13N5O3, charge 0, SMILES C[C@H]1O[C@@H](N2C=NC3=C2N=CN=C3N)[C@H](O)[C@@H]1O
- a NifB protein carrying an L-cluster (MNXM164480; metacycM:NifB-with-L-cluster)
- a reduced ferredoxin [iron-sulfur] cluster (MNXM169; metacycM:Reduced-ferredoxins), Fe2S2*8, charge 1, SMILES [*][*][Fe+2]1([*][*])[S-2][Fe+3]([*][*])([*][*])[S-2]1
- L-methionine (MNXM738804; chebi:57844), C5H11NO2S, charge 0, SMILES CSCC[C@H]([NH3+])C(=O)[O-]
- an unsulfurated [sulfur carrier] (MNXM96151; metacycM:Unsulfurated-Sulfur-Acceptors), H4*, charge 0, SMILES [H][*]([H])([H])[H]
- S-adenosyl-L-methionine (MNXM1363767; chebi:59789), C15H23N6O5S, charge 1, SMILES C[S+](CC[C@H]([NH3+])C(=O)[O-])C[C@H]1O[C@@H](N2C=NC3=C2N=CN=C3N)[C@H](O)[C@@H]1O
- a sulfurated [sulfur carrier] (MNXM162398; metacycM:Sulfurated-Sulfur-Acceptors), H4S*, charge 0, SMILES [H]S[*]([H])([H])[H]
- a NifB protein carrying two K-clusters (MNXM164479; metacycM:NifB-with-K-cluster), C6H16Fe8N2O2S10*4, charge 0, SMILES [*]N[C@@H](CS[Fe]12[SH]3[Fe]4[SH]5[Fe]3[SH]1[Fe]5[SH]42)C(=O)[*][*]N[C@@H](CS[Fe]12[SH]3[Fe]4[SH]5[Fe]3[SH]1[Fe]5[SH]42)C([*])=O
- an oxidized ferredoxin [iron-sulfur] cluster (MNXM178; metacycM:Oxidized-ferredoxins), Fe2S2*8, charge 2, SMILES [*][*][Fe+3]1([*][*])[S-2][Fe+3]([*][*])([*][*])[S-2]1

The same reaction in each source database:
- MetaCyc RXN-17025: 2 S-adenosyl-L-methionine + a NifB protein carrying two K-clusters + a sulfurated [sulfur carrier] + an oxidized ferredoxin [iron-sulfur] cluster => a NifB protein carrying an L-cluster + S-adenosyl-L-homocysteine + 5'-deoxyadenosine + L-methionine + an unsulfurated [sulfur carrier] + 3 H+ + a reduced ferredoxin [iron-sulfur] cluster
